MNXR136566: choline ABC transporter permease and substrate binding protein

Reaction: chorismate [side 1] + ATP [side 2] = ADP [side 2] + choline [side 2] + phosphate [side 2]
Not balanced or not checked. Transport between compartments.
Compounds:
- chorismate (MNXM337; chebi:29748), C10H8O6, charge -2, SMILES C=C(O[C@@H]1C=C(C(=O)[O-])C=C[C@H]1O)C(=O)[O-]
- ATP (MNXM3; chebi:30616), C10H12N5O13P3, charge -4, SMILES NC1=NC=NC2=C1N=CN2[C@@H]1O[C@H](COP(=O)([O-])OP(=O)([O-])OP(=O)([O-])[O-])[C@@H](O)[C@H]1O
- ADP (MNXM40333; chebi:456216), C10H12N5O10P2, charge -3, SMILES NC1=NC=NC2=C1N=CN2[C@@H]1O[C@H](COP(=O)([O-])OP(=O)([O-])[O-])[C@@H](O)[C@H]1O
- choline (MNXM90; chebi:15354), C5H14NO, charge 1, SMILES C[N+](C)(C)CCO
- phosphate (MNXM9; chebi:43474), HO4P, charge -2, SMILES [H]OP(=O)([O-])[O-]

The same reaction in each source database:
- ModelSEED rxn11221 (choline ABC transporter permease and substrate binding protein; rll_92): ATP [inside] + Chorismate [outside] = ADP [inside] + Phosphate [inside] + Choline [inside]
